Curated chemical-gene interactions, Comparative Toxicogenomics Database
Organism: Rattus norvegicus

Interactions in context:
- the compound inhibits the reaction [1-(2-((1-ethoxycarbonyloxyethoxycarbonylmethyl)carbamoyl)-3-phenylpropyldisulfanylmethyl)-3-methylsulfanylpropylamine results in decreased degradation of PDYN protein modified form] (PMID 18938155)
- the compound inhibits the reaction [1-(2-((1-ethoxycarbonyloxyethoxycarbonylmethyl)carbamoyl)-3-phenylpropyldisulfanylmethyl)-3-methylsulfanylpropylamine results in decreased degradation of PENK protein modified form] (PMID 18938155)
- the compound inhibits the reaction [1-(2-((1-ethoxycarbonyloxyethoxycarbonylmethyl)carbamoyl)-3-phenylpropyldisulfanylmethyl)-3-methylsulfanylpropylamine results in decreased degradation of POMC protein modified form] (PMID 18938155)

Effects on cell and tissue processes:
- the compound results in increased regulation of heart rate, in Heart (PMID 7934643)

Compound: N-methylnaloxone (MeSH C041269)
